EC 2.3.1.31: homoserine O-acetyltransferase

Reaction catalysed:
- L-homoserine + acetyl-CoA = O-acetyl-L-homoserine + CoA
Other names: Homoserine O-trans-acetylase; homoserine transacetylase
Class: Transferases (EC 2.-.-.-) > Acyltransferases (EC 2.3.-.-) > Transferring groups other than amino-acyl groups (EC 2.3.1.-)
Rhea reactions: L-homoserine + acetyl-CoA = O-acetyl-L-homoserine + CoA (RHEA:13701)
Pathways recorded on its proteins:
- Amino-acid biosynthesis; L-methionine biosynthesis via de novo pathway; O-acetyl-L-homoserine from L-homoserine (224)
- Mycotoxin biosynthesis (3)
- Antibiotic biosynthesis (1)
- Amino-acid biosynthesis; L-cysteine biosynthesis; L-cysteine from L-serine (1)

Swiss-Prot proteins (229 in 228 organisms):
- Acetivibrio thermocellus (strain ATCC 27405 / DSM 1237 / JCM 9322 / NBRC 103400 / NCIMB 10682 / NRRL B-4536 / VPI 7372) (Clostridium thermocellum): metAA (A3DGI7)
- Acidiphilium cryptum (strain JF-5): metXA (A5FVN0)
- Agathobacter rectalis (strain ATCC 33656 / DSM 3377 / JCM 17463 / KCTC 5835 / VPI 0990) (Eubacterium rectale): metAA (C4ZCZ4)
- Agrobacterium fabrum (strain C58 / ATCC 33970) (Agrobacterium tumefaciens (strain C58)): metAA (Q7CWE8)
- Ascobolus immersus: MET2 (P12917)
- Aspergillus nidulans (strain FGSC A4 / ATCC 38163 / CBS 112.46 / NRRL 194 / M139) (Emericella nidulans): metE (Q9Y875)
- Azobacteroides pseudotrichonymphae genomovar. CFP2: metAA (B6YQD4)
- Bacillus anthracis (strain A0248): metAA (C3P2G5)
- Bacillus anthracis (strain CDC 684 / NRRL 3495): metAA (C3LFT4)
- Bacillus cereus (strain 03BB102): metAA (C1EQ75)
- Bacillus cereus (strain AH187): metAA (B7HYG6)
- Bacillus cereus (strain AH820): metAA (B7JHN0)
- Bacillus cereus (strain ATCC 10987 / NRS 248): metAA (Q72X44)
- Bacillus cereus (strain ATCC 14579 / DSM 31 / CCUG 7414 / JCM 2152 / NBRC 15305 / NCIMB 9373 / NCTC 2599 / NRRL B-3711): metAA (Q814M3)
- Bacillus cereus (strain B4264): metAA (B7HG67)
- Bacillus cereus (strain G9842): metAA (B7IRT5)
- Bacillus cereus (strain ZK / E33L): metAA (Q630J5)
- Bacillus cytotoxicus (strain DSM 22905 / CIP 110041 / 391-98 / NVH 391-98): metAA (A7GVF0)
- Bacillus licheniformis (strain ATCC 14580 / DSM 13 / JCM 2505 / CCUG 7422 / NBRC 12200 / NCIMB 9375 / NCTC 10341 / NRRL NRS-1264 / Gibson 46): metAA (Q65IA5)
- Bacillus mycoides (strain KBAB4) (Bacillus weihenstephanensis): metAA (A9VTE3)
- Bacillus pumilus (strain SAFR-032): metAA (A8FED0)
- Bacillus subtilis (strain 168): metAA (P54167)
- Bacillus thuringiensis (strain Al Hakam): metAA (A0RLI8)
- Bacillus thuringiensis subsp. konkukian (strain 97-27): metAA (Q6HAN0)
- Bacillus velezensis (strain DSM 23117 / BGSC 10A6 / LMG 26770 / FZB42) (Bacillus amyloliquefaciens subsp. plantarum): metAA (A7Z5U1)
- Bacteroides fragilis (strain ATCC 25285 / DSM 2151 / CCUG 4856 / JCM 11019 / LMG 10263 / NCTC 9343 / Onslow / VPI 2553 / EN-2): metAA (Q5LHS7)
- Bacteroides fragilis (strain YCH46): metAA (Q64YS9)
- Bacteroides thetaiotaomicron (strain ATCC 29148 / DSM 2079 / JCM 5827 / CCUG 10774 / NCTC 10582 / VPI-5482 / E50): metAA (Q8A531)
- Bifidobacterium adolescentis (strain ATCC 15703 / DSM 20083 / NCTC 11814 / E194a): metAA (A1A3D2)
- Bradyrhizobium diazoefficiens (strain JCM 10833 / BCRC 13528 / IAM 13628 / NBRC 14792 / USDA 110): metXA (Q89UL7)
- Brevibacillus brevis (strain 47 / JCM 6285 / NBRC 100599): metAA (C0Z4V3)
- Brucella abortus (strain 2308): metAA (Q2YKB2)
- Brucella abortus (strain S19): metAA (B2SBF6)
- Brucella abortus biovar 1 (strain 9-941): metAA (Q577P3)
- Brucella canis (strain ATCC 23365 / NCTC 10854 / RM-666): metAA (A9MBD0)
- Brucella melitensis biotype 1 (strain ATCC 23456 / CCUG 17765 / NCTC 10094 / 16M): metAA (Q8YBV5)
- Brucella melitensis biotype 2 (strain ATCC 23457): metAA (C0RL20)
- Brucella suis (strain ATCC 23445 / NCTC 10510): metAA (A9WYG6)
- Brucella suis biovar 1 (strain 1330): metAA (Q8FWG9)
- Campylobacter jejuni (strain RM1221): metAA (Q5HS71)
- Campylobacter jejuni subsp. jejuni serotype O:2 (strain ATCC 700819 / NCTC 11168): metAA (Q9PLV2)
- Campylobacter jejuni subsp. jejuni serotype O:23/36 (strain 81-176): metAA (A1W1X7)
- Carboxydothermus hydrogenoformans (strain ATCC BAA-161 / DSM 6008 / Z-2901): metXA (Q3AAW2)
- Catenibacterium mitsuokai (strain DSM 15897 / JCM 10609 / CCUG 48821 A / CIP 106738 / RCA14-39): metAA (E2NPN0)
- Caulobacter vibrioides (strain ATCC 19089 / CIP 103742 / CB 15) (Caulobacter crescentus): metXA (Q9AAS1)
- Caulobacter vibrioides (strain NA1000 / CB15N) (Caulobacter crescentus): metXA (B8GZZ0)
- Cereibacter sphaeroides (strain ATCC 17023 / DSM 158 / JCM 6121 / CCUG 31486 / LMG 2827 / NBRC 12203 / NCIMB 8253 / ATH 2.4.1.) (Rhodobacter sphaeroides): metAA (Q3J205)
- Cereibacter sphaeroides (strain ATCC 17025 / ATH 2.4.3) (Rhodobacter sphaeroides): metAA (A4WUJ2)
- Cereibacter sphaeroides (strain ATCC 17029 / ATH 2.4.9) (Rhodobacter sphaeroides): metAA (A3PK84)
- Cereibacter sphaeroides (strain KD131 / KCTC 12085) (Rhodobacter sphaeroides): metAA (B9KT32)
- Chelativorans sp. (strain BNC1): metAA (Q11DS0)
- Chlorobaculum parvum (strain DSM 263 / NCIMB 8327) (Chlorobium vibrioforme subsp. thiosulfatophilum): metXA (B3QM89)
- Chlorobaculum tepidum (strain ATCC 49652 / DSM 12025 / NBRC 103806 / TLS) (Chlorobium tepidum): metXA (Q8KES7)
- Chlorobium chlorochromatii (strain CaD3): metXA (Q3ARA7)
- Chlorobium luteolum (strain DSM 273 / BCRC 81028 / 2530) (Pelodictyon luteolum): metXA (Q3B5A5)
- Chloroflexus aurantiacus (strain ATCC 29366 / DSM 635 / J-10-fl): metXA (A9WKM8)
- Chloroherpeton thalassium (strain ATCC 35110 / GB-78): metXA (B3QZ51)
- Citrifermentans bemidjiense (strain ATCC BAA-1014 / DSM 16622 / JCM 12645 / Bem) (Geobacter bemidjiensis): metXA (B5EAS1)
- Clavibacter michiganensis subsp. michiganensis (strain NCPPB 382): metXA (A5CQM6)
- Clostridium acetobutylicum (strain ATCC 824 / DSM 792 / JCM 1419 / IAM 19013 / LMG 5710 / NBRC 13948 / NRRL B-527 / VKM B-1787 / 2291 / W): metAA (Q97I29)
- Clostridium beijerinckii (strain ATCC 51743 / NCIMB 8052) (Clostridium acetobutylicum): metAA (A6LSX9)
- Clostridium botulinum (strain Alaska E43 / Type E3): metAA (B2UXD0)
- Clostridium botulinum (strain Eklund 17B / Type B): metAA (B2TPE3)
- Clostridium kluyveri (strain ATCC 8527 / DSM 555 / NBRC 12016 / NCIMB 10680 / K1): metAA (A5N8M0)
- Clostridium novyi (strain NT): metAA (A0PY42)
- Clostridium tetani (strain Massachusetts / E88): metAA (Q895W4)
- Corynebacterium diphtheriae (strain ATCC 700971 / NCTC 13129 / Biotype gravis): metXA (Q6NIZ3)
- Corynebacterium efficiens (strain DSM 44549 / YS-314 / AJ 12310 / JCM 11189 / NBRC 100395): metXA (Q8FRT0)
- Corynebacterium glutamicum (strain ATCC 13032 / DSM 20300 / JCM 1318 / BCRC 11384 / CCUG 27702 / LMG 3730 / NBRC 12168 / NCIMB 10025 / NRRL B-2784 / 534): metXA (O68640)
- Corynebacterium jeikeium (strain K411): metXA (Q4JTI5)
- Corynebacterium urealyticum (strain ATCC 43042 / DSM 7109): metXA (B1VF43)
- Cryptococcus neoformans (strain H99 / ATCC 208821 / CBS 10515 / FGSC 9487) (Cryptococcus neoformans var. grubii serotype A): MET2 (J9VIY8)
- Cyclobacterium marinum (strain ATCC 25205 / DSM 745 / LMG 13164 / NCIMB 1802) (Flectobacillus marinus): metXA (G0J5N4)
- Deferribacter desulfuricans (strain DSM 14783 / JCM 11476 / NBRC 101012 / SSM1): metXA (D3P9D1)
- Deinococcus geothermalis (strain DSM 11300 / CIP 105573 / AG-3a): metXA (Q1J115)
- Deinococcus radiodurans (strain ATCC 13939 / DSM 20539 / JCM 16871 / CCUG 27074 / LMG 4051 / NBRC 15346 / NCIMB 9279 / VKM B-1422 / R1): metXA (Q9RVZ8)
- Desulfitobacterium hafniense (strain DSM 10664 / DCB-2): metAA (B8FWT4)
- Desulfitobacterium hafniense (strain Y51): metAA (Q24NB7)
- Desulfotalea psychrophila (strain LSv54 / DSM 12343): metXA (Q6ANV2)
- Desulfovibrio desulfuricans (strain ATCC 27774 / DSM 6949 / MB): metAA (B8IZQ7)
- Dinoroseobacter shibae (strain DSM 16493 / NCIMB 14021 / DFL 12): metAA (A8LKX1)
- Fusarium oxysporum f. sp. lycopersici (strain 4287 / CBS 123668 / FGSC 9935 / NRRL 34936) (Fusarium vascular wilt of tomato): FUB5 (A0A0D2YG05)
- Geobacillus kaustophilus: metAA (A0A0D8BWP6)
- Geobacillus kaustophilus (strain HTA426): metAA (Q5KZ14)
- Geobacillus sp. (strain WCH70): metAA (C5DAQ1)
- Geobacter metallireducens (strain ATCC 53774 / DSM 7210 / GS-15): metXA (Q39RX3)
- Geobacter sulfurreducens (strain ATCC 51573 / DSM 12127 / PCA): metXA (Q74AC8)
- Geotalea daltonii (strain DSM 22248 / JCM 15807 / FRC-32) (Geobacter daltonii): metXA (B9M4M5)
- Geotalea uraniireducens (strain Rf4) (Geobacter uraniireducens): metXA (A5GC94)
- Gibberella fujikuroi (strain CBS 195.34 / IMI 58289 / NRRL A-6831) (Bakanae and foot rot disease fungus) (Fusarium fujikuroi): FUB5 (S0DUX2)
- Gibberella moniliformis (strain M3125 / FGSC 7600) (Maize ear and stalk rot fungus) (Fusarium verticillioides): FUB5 (W7N293)
- Gillisella ampelina (strain ATCC BAA-846 / DSM 112012 / S4) (Agrobacterium vitis): metAA (B9JUF7)
- Gluconobacter oxydans (strain 621H) (Gluconobacter suboxydans): metXA (Q5FUF4)
- Granulibacter bethesdensis (strain ATCC BAA-1260 / CGDNIH1): metXA (Q0BVW2)
- Haemophilus influenzae (strain 86-028NP): metXA (Q4QJY8)
- Haemophilus influenzae (strain ATCC 51907 / DSM 11121 / KW20 / Rd): metXA (P45131)
- Halalkalibacterium halodurans (strain ATCC BAA-125 / DSM 18197 / FERM 7344 / JCM 9153 / C-125) (Bacillus halodurans): metAA (Q9KAK7)
- Haloarcula marismortui (strain ATCC 43049 / DSM 3752 / JCM 8966 / VKM B-1809) (Halobacterium marismortui): metXA (Q5UY71)
- Halobacterium salinarum (strain ATCC 700922 / JCM 11081 / NRC-1) (Halobacterium halobium): metXA (P57715)
- Haloferax gibbonsii (strain ATCC 33959 / DSM 4427 / JCM 8863 / NBRC 102184 / NCIMB 2188 / Ma 2.38): metXA (M0HG00)
- Haloferax prahovense (strain DSM 18310 / JCM 13924 / TL6): metXA (M0GNC6)
- Haloferax volcanii (strain ATCC 29605 / DSM 3757 / JCM 8879 / NBRC 14742 / NCIMB 2012 / VKM B-1768 / DS2) (Halobacterium volcanii): metXA (D4GY94)
- Halorubrum lacusprofundi (strain ATCC 49239 / DSM 5036 / JCM 8891 / ACAM 34): metXA (B9LTF0)
- Hyphomonas neptunium (strain ATCC 15444): metAA (Q0BX37)
- Ilyobacter polytropus (strain ATCC 51220 / DSM 2926 / LMG 16218 / CuHBu1): metAA1 (E3H7X6), metAA2 (E3HDJ8)
- Jannaschia sp. (strain CCS1): metAA (Q28PU4)
- Lachnoclostridium phytofermentans (strain ATCC 700394 / DSM 18823 / ISDg) (Clostridium phytofermentans): metAA (A9KPK9)
- Lachnospira eligens (strain ATCC 27750 / DSM 3376 / VPI C15-48 / C15-B4) (Eubacterium eligens): metAA (C4Z0T6)
- Lactobacillus acidophilus: metA (A0A1D3PCK2)
- Lactococcus lactis subsp. cremoris (strain MG1363): metAA (A2RN61)
- Lactococcus lactis subsp. lactis (strain IL1403) (Streptococcus lactis): metAA (Q9CEC5)
- Leifsonia xyli subsp. xyli (strain CTCB07): metXA (Q6ADB9)
- Leptospira biflexa serovar Patoc (strain Patoc 1 / ATCC 23582 / Paris): metXA (B0SQZ8)
- Leptospira biflexa serovar Patoc (strain Patoc 1 / Ames): metXA (B0SHJ0)
- Leptospira borgpetersenii serovar Hardjo-bovis (strain JB197): metXA (Q04RK8)
- Leptospira borgpetersenii serovar Hardjo-bovis (strain L550): metXA (Q052B3)
- Leptospira interrogans serogroup Icterohaemorrhagiae serovar Lai (strain 56601): metXA (Q8F4I0)
- Leptospira interrogans serogroup Icterohaemorrhagiae serovar copenhageni (strain Fiocruz L1-130): metXA (Q72R95)
- Leptospira meyeri: metXA (P94891)
- Leuconostoc mesenteroides subsp. mesenteroides (strain ATCC 8293 / DSM 20343 / BCRC 11652 / CCM 1803 / JCM 6124 / NCDO 523 / NBRC 100496 / NCIMB 8023 / NCTC 12954 / NRRL B-1118 / 37Y): metAA (Q03V79)
- Listeria innocua serovar 6a (strain ATCC BAA-680 / CLIP 11262): metXA (Q92E58)
- Listeria monocytogenes serotype 4b (strain F2365): metXA (Q722V6)
- Listeria monocytogenes serovar 1/2a (strain ATCC BAA-679 / EGD-e): metXA (Q8Y9D6)
- Lysinibacillus sphaericus (strain C3-41): metAA (B1HPA1)
- Mannheimia succiniciproducens (strain KCTC 0769BP / MBEL55E): metXA (Q65U29)
- Mesorhizobium japonicum (strain LMG 29417 / CECT 9101 / MAFF 303099) (Mesorhizobium loti (strain MAFF 303099)): metXA (Q98G09)
- Methanobacterium formicicum (strain DSM 3637 / PP1): metXA (K2QXP6)
- Methanobrevibacter ruminantium (strain ATCC 35063 / DSM 1093 / JCM 13430 / OCM 146 / M1) (Methanobacterium ruminantium): metXA (D3E3E4)
- Methanococcoides burtonii (strain DSM 6242 / NBRC 107633 / OCM 468 / ACE-M): metXA (Q12XS2)
- Methanococcus vannielii (strain ATCC 35089 / DSM 1224 / JCM 13029 / OCM 148 / SB): metXA (A6UNL1)
- Methanocorpusculum labreanum (strain ATCC 43576 / DSM 4855 / Z): metXA (A2SQW3)
- Methanohalobium evestigatum (strain ATCC BAA-1072 / DSM 3721 / NBRC 107634 / OCM 161 / Z-7303): metXA (D7E9E0)
- Methanohalophilus mahii (strain ATCC 35705 / DSM 5219 / SLP): metXA (D5E9R7)
- Methanomassiliicoccus intestinalis (strain Issoire-Mx1): metAA (R9T6W8)
- Methanomethylophilus alvi (strain Mx1201): metAA (M9SGV8)
- Methanosalsum zhilinae (strain DSM 4017 / NBRC 107636 / OCM 62 / WeN5) (Methanohalophilus zhilinae): metXA (F7XKY8)
- Methanosarcina acetivorans (strain ATCC 35395 / DSM 2834 / JCM 12185 / C2A): metXA (Q8TME4)
- Methanosphaera stadtmanae (strain ATCC 43021 / DSM 3091 / JCM 11832 / MCB-3): metXA (Q2NGH9)
- Methanosphaerula palustris (strain ATCC BAA-1556 / DSM 19958 / E1-9c): metXA (B8GHE0)
- Moorella thermoacetica (strain ATCC 39073 / JCM 9320): metXA (Q2RIW8)
- Mycobacterium avium (strain 104): metXA (A0QKL5)
- Mycobacterium bovis (strain ATCC BAA-935 / AF2122/97): metXA (P0A5J9)
- Mycobacterium bovis (strain BCG / Pasteur 1173P2): metXA (A1KP32)
- Mycobacterium bovis (strain BCG / Tokyo 172 / ATCC 35737 / TMC 1019): metXA (C1AHF8)
- Mycobacterium leprae (strain Br4923): metXA (B8ZUV9)
- Mycobacterium leprae (strain TN): metXA (O32874)
- Mycobacterium marinum (strain ATCC BAA-535 / M): metXA (B2HDS6)
- Mycobacterium sp. (strain KMS): metXA (A1UC78)
- Mycobacterium sp. (strain MCS): metXA (Q1BCR5)
- Mycobacterium tuberculosis (strain ATCC 25177 / H37Ra): metXA (A5U815)
- Mycobacterium tuberculosis (strain ATCC 25618 / H37Rv): metXA (P9WJY9)
- Mycobacterium tuberculosis (strain CDC 1551 / Oshkosh): metXA (P9WJY8)
- Mycobacterium ulcerans (strain Agy99): metXA (A0PNQ1)
- Mycolicibacterium paratuberculosis (strain ATCC BAA-968 / K-10) (Mycobacterium paratuberculosis): metXA (Q73UB0)
- Mycolicibacterium smegmatis (strain ATCC 700084 / mc(2)155) (Mycobacterium smegmatis): metXA (A0QSZ0)
- Natronomonas pharaonis (strain ATCC 35678 / DSM 2160 / CIP 103997 / JCM 8858 / NBRC 14720 / NCIMB 2260 / Gabara) (Halobacterium pharaonis): metXA (Q3IUE8)
- Nautilia profundicola (strain ATCC BAA-1463 / DSM 18972 / AmH): metXA (B9L9I6)
- Nitrobacter hamburgensis (strain DSM 10229 / NCIMB 13809 / X14): metXA (Q1QQD3)
- Nitrobacter winogradskyi (strain ATCC 25391 / DSM 10237 / CIP 104748 / NCIMB 11846 / Nb-255): metXA (Q3SV39)
- Nocardia farcinica (strain IFM 10152): metXA (Q5Z1C4)
- Nostoc punctiforme (strain ATCC 29133 / PCC 73102): metXA (B2IY96)
- Novosphingobium aromaticivorans (strain ATCC 700278 / DSM 12444 / CCUG 56034 / CIP 105152 / NBRC 16084 / F199): metAA (Q2GAJ2)
- Oceanobacillus iheyensis (strain DSM 14371 / CIP 107618 / JCM 11309 / KCTC 3954 / HTE831): metAA (Q8ET26)
- Parabacteroides distasonis (strain ATCC 8503 / DSM 20701 / CIP 104284 / JCM 5825 / NCTC 11152): metAA (A6LC32)
- Paracoccus denitrificans (strain Pd 1222): metAA (A1BAL9)
- Pasteurella multocida (strain Pm70): metXA (P57884)
- Pelagibacter ubique (strain HTCC1062): metXA (Q4FP51)
- Pelobacter propionicus (strain DSM 2379 / NBRC 103807 / OttBd1): metXA (A1AUS2)
- Petrotoga mobilis (strain DSM 10674 / SJ95): metAA (A9BFW1)
- Phocaeicola vulgatus (strain ATCC 8482 / DSM 1447 / JCM 5826 / CCUG 4940 / NBRC 14291 / NCTC 11154) (Bacteroides vulgatus): metAA (A6L1Z3)
- Psychroflexus torquis (strain ATCC 700755 / CIP 106069 / ACAM 623): metXA (K4ICC9)
- Rhizobium etli (strain CIAT 652): metAA (B3PRW0)
- Rhizobium johnstonii (strain DSM 114642 / LMG 32736 / 3841) (Rhizobium leguminosarum bv. viciae): metAA (Q1MAE9)
- Rhizobium leguminosarum bv. trifolii (strain WSM2304): metAA (B5ZU74)
- Rhizobium meliloti (strain 1021) (Ensifer meliloti) (Sinorhizobium meliloti): metAA (Q92L99)
- Rhizobium rhizogenes (strain K84 / ATCC BAA-868) (Agrobacterium radiobacter): metAA (B9JDI5)
- Rhizorhabdus wittichii (strain DSM 6014 / CCUG 31198 / JCM 15750 / NBRC 105917 / EY 4224 / RW1) (Sphingomonas wittichii): metAA (A5V3T8)
- Rhodopirellula baltica (strain DSM 10527 / NCIMB 13988 / SH1): metXA (Q7UG04)
- Rhodopseudomonas palustris (strain ATCC BAA-98 / CGA009): metXA (Q6N1G8)
- Rhodopseudomonas palustris (strain BisB18): metXA (Q20YI1)
- Rhodopseudomonas palustris (strain HaA2): metXA (Q2IS70)
- Rhodospirillum rubrum (strain ATCC 11170 / ATH 1.1.1 / DSM 467 / LMG 4362 / NCIMB 8255 / S1): metXA (Q2RP84)
- Roseobacter denitrificans (strain ATCC 33942 / OCh 114) (Erythrobacter sp. (strain OCh 114)) (Roseobacter denitrificans): metAA (Q165M8)
- Ruegeria pomeroyi (strain ATCC 700808 / DSM 15171 / DSS-3) (Silicibacter pomeroyi): metAA (Q5LSN6)
- Ruegeria sp. (strain TM1040) (Silicibacter sp.): metAA (Q1GGV4)
- Ruminiclostridium cellulolyticum (strain ATCC 35319 / DSM 5812 / JCM 6584 / H10) (Clostridium cellulolyticum): metAA (B8I164)
- Saccharomyces cerevisiae (strain ATCC 204508 / S288c) (Baker's yeast): MET2 (P08465)
- Saccharomyces pastorianus (Lager yeast) (Saccharomyces cerevisiae x Saccharomyces eubayanus): MET2 (Q06736)
- Salinibacter ruber (strain DSM 13855 / M31): metXA (Q2S5A6)
- Schizosaccharomyces pombe (strain 972 / ATCC 24843) (Fission yeast): met6 (O60062)
- Shouchella clausii (Alkalihalobacillus clausii): metAA (A0A1D3PDD4)
- Sinorhizobium fredii (strain NBRC 101917 / NGR234): metAA (C3M9X0)
- Solidesulfovibrio magneticus (strain ATCC 700980 / DSM 13731 / RS-1) (Desulfovibrio magneticus): metXA (C4XNQ9)
- Streptococcus gordonii (strain Challis / ATCC 35105 / BCRC 15272 / CH1 / DL1 / V288): metAA (A8AWY1)
- Streptococcus mutans serotype c (strain ATCC 700610 / UA159): metAA (Q8DT96)
- Streptococcus pneumoniae (strain 70585): metAA (C1C8G7)
- Streptococcus pneumoniae (strain ATCC 700669 / Spain 23F-1): metAA (B8ZLT8)
- Streptococcus pneumoniae (strain ATCC BAA-255 / R6): metAA (Q8DP05)
- Streptococcus pneumoniae (strain CGSP14): metAA (B2IR95)
- Streptococcus pneumoniae (strain Hungary19A-6): metAA (B1ICZ6)
- Streptococcus pneumoniae (strain JJA): metAA (C1CFF9)
- Streptococcus pneumoniae (strain P1031): metAA (C1CLS5)
- Streptococcus pneumoniae (strain Taiwan19F-14): metAA (C1CSJ6)
- Streptococcus pneumoniae serotype 19F (strain G54): metAA (B5E6L9)
- Streptococcus pneumoniae serotype 2 (strain D39 / NCTC 7466): metAA (Q04JH2)
- Streptococcus pneumoniae serotype 4 (strain ATCC BAA-334 / TIGR4): metAA (Q97PM9)
- Streptococcus sanguinis (strain SK36): metAA (A3CNR2)
- Streptococcus thermophilus (strain ATCC BAA-250 / LMG 18311): metAA (Q5M3Y7)
- Streptococcus thermophilus (strain ATCC BAA-491 / LMD-9): metAA (Q03K93)
- Streptococcus thermophilus (strain CNRZ 1066): metAA (Q5LZD5)
- Streptomyces lavendulae: dcsE (D2Z028)
- Succinatimonas hippei (strain DSM 22608 / JCM 16073 / KCTC 15190 / YIT 12066): metAA (E8LIC0)
- Sulfurimonas autotrophica (strain ATCC BAA-671 / DSM 16294 / JCM 11897 / OK10): metXA (E0UR96)
- Symbiobacterium thermophilum (strain DSM 24528 / JCM 14929 / IAM 14863 / T): metXA (Q67NS3)
- Synechococcus elongatus (strain ATCC 33912 / PCC 7942 / FACHB-805) (Anacystis nidulans R2): metAA (Q31RB6)
- Synechococcus sp. (strain ATCC 27144 / PCC 6301 / SAUG 1402/1) (Anacystis nidulans): metAA (Q5N2Y8)
- Syntrophotalea carbinolica (strain DSM 2380 / NBRC 103641 / GraBd1) (Pelobacter carbinolicus): metXA (Q3A7G2)
- Thermobifida fusca (strain YX): metXA (Q47L17)
- Thermoplasmatales archaeon (strain BRNA1): metAA (M4YMP0)
- Thermotoga maritima (strain ATCC 43589 / DSM 3109 / JCM 10099 / NBRC 100826 / MSB8): metAA (Q9WZY3)
- Thermotoga neapolitana (strain ATCC 49049 / DSM 4359 / NBRC 107923 / NS-E): metAA (B9KA88)
- Thermotoga petrophila (strain ATCC BAA-488 / DSM 13995 / JCM 10881 / RKU-1): metAA (A5IIQ2)
- Thermotoga sp. (strain RQ2): metAA (B1LCF0)
- Thermus thermophilus (strain ATCC 27634 / DSM 579 / HB8): metXA (Q5SK89)
- Thermus thermophilus (strain ATCC BAA-163 / DSM 7039 / HB27): metXA (Q9RA51)
- Trichlorobacter lovleyi (strain ATCC BAA-1151 / DSM 17278 / SZ) (Geobacter lovleyi): metXA (B3E278)
- Trichormus variabilis (strain ATCC 29413 / PCC 7937) (Anabaena variabilis): metXA (Q3M5Q6)
- Zymomonas mobilis subsp. mobilis (strain ATCC 31821 / ZM4 / CP4): metXA (Q5NR05)
